# [Trp23,Tyr36]PTHrP-(1-36)-NH2 (human)
Type: peptide

Targets:
- PTH1 receptor [PTH1R] (agonist, full agonist; pIC50 7.0; human; PMID 9360953)
- PTH2 receptor [PTH2R] (agonist, full agonist; pIC50 7.4; human; PMID 9360953)